7,8-dihydroneopterin triphosphate biosynthesis in Teredinibacter turnerae (strain ATCC 39867 / T7901)

Class: Cofactor biosynthesis

Sub-pathway: 7,8-dihydroneopterin triphosphate from GTP
Step 1 of 1: GTP cyclohydrolase 1, gene folE (TERTU_2509), UniProt C5BL73, EC 3.5.4.16
  GTP + H2O = 7,8-dihydroneopterin 3'-triphosphate + formate + H(+) [RHEA:17473]
  Evidence for the pathway: by sequence model
